Relations of Homo sapiens MIR6727 in Comparative Toxicogenomics Database, through Pathway Commons

MIR6727 is affected by progesterone [PMID 30328349].